OTUB2 suppresses RNF8-dependent ubiquitination
Opposing roles of RNF8/RNF168 and deubiquitinating enzymes in ubiquitination-dependent DNA double-strand break response signaling and DNA-repair pathway choice. Shinichiro Nakada. J Radiat Res. 2016 Aug;57(Suppl 1):i33-i40. PMC4990112, F4

OTUB2 suppresses RNF8-dependent ubiquitination. OTUB2 deubiquitinates K63-linked ubiquitin chain synthesized by RNF8-UBC13 and suppresses excessive accumulation of RNF168 at DSB sites. OTUB2 also deubiquitinates L3MBTL1, properly maintains it on chromatin and suppresses the excessive accumulation of 53BP1. Ub: ubiquitin, Me: methyl.

Candidate Homo sapiens genes, from OCR of the figure and alias matching: TCF23, NEUROD1, TUBB4B, TNFSF15, TUBA4A, H2AC18, H2AC20, TUBA3D
